The role of SIRT1/PGC-1A repression in the pathophysiology of AMD
Repressed SIRT1/PGC-1α pathway and mitochondrial disintegration in iPSC-derived RPE disease model of age-related macular degeneration. Nady Golestaneh, et al. J Transl Med. 2016;14:344. PMC5175395, F7

The role of SIRT1/PGC-1α repression in the pathophysiology of AMD. SIRT1 deacetylates and activates PGC-1α. AMPK increases SIRT1 activity and directly phosphorylates and activates PGC-1α. The reduction in SIRT1 activity would reduce deacetylation rate of PGC-1α. Hyperacetylation decreases PGC-1α activity which translates to lower mitochondrial content and activity, lowered mitochondrial respiratory capacity, lowered ROS detoxification and increased ROS production, contributing to the pathophysiology of AMD. Ac acetylation, p phosphorylation

Candidate Homo sapiens genes, from OCR of the figure and alias matching: PRKAG2, PRKAG3, PPARGC1A, PRKAG1, PRKAA1, PRKAB2, PRKAB1, PRKAA2
